Progesterone action in breast, uterine, and ovarian cancers
Progesterone action in breast, uterine, and ovarian cancers. Caroline H. Diep, et al. J Mol Endocrinol. ;54(2):R31-R53. PMC4336822, Figure 1

17 post-translational modification sites that impact PR-mediated transcriptional action. PR-B, but not PR-A, includes 164 additional amino acids in the NTD (called B upstream segment) where the third activation function domain and multiple phosphorylation sites are located. PR-B and PR-A are transcribed from the same gene and their protein isoforms are identical from amino acids 165-993. The protein tertiary structure results in a folding at the hinge region between the DBD and HBD. Post-translational modifications (phosphorylation, acetylation, and SUMOylation) can occur basally or in response to ligand binding and affect PR transcriptional activity. In particular, activated protein kinase pathways input to PR via phosphorylation and these pathways are heavily altered in breast, ovarian, and uterine carcinomas. Numbering reflects amino acid residue positions. The color of phosphorylation sites is associated with the following: red = MAPK; green = CDK2; yellow = CK2; purple = unknown kinases. PR, progesterone receptor protein isoforms A, B, or C; NTD, N-(amino)-terminal domain; DBD, DNA binding domain; H, hinge region; HBD, hormone binding domain; AF, activation function 1-3; P, phosphorylation; A, acetylation; SUMO, small ubiquitin-like modifier (SUMOylation). Dysregulation of Kinase Inputs to PR in Cancer: The percent of TCGA (The Cancer Genome Atlas) tumors containing alterations in MAPK, CDK2, or CK2 components were identified using the cBioPortal.org analysis tool. For analysis of dysregulated kinases: MAPK includes canonical c-Raf, Mek, and Erk signaling pathway genes: RAF1, MAP3K1, MAP3K2, MAPK3, MAPK1; CKD2, cyclin-dependent kinase 2; CK2, casein kinase 2, alpha 1 polypeptide, CSNK2A1.

Possible Homo sapiens genes, matched automatically to the figure's text: HBD, CDK2
